Class: G protein-coupled receptor

Ligands:
- Endogenous: prosaptide [PSAP] (agonist; pEC50 8.2; human; PMID 23690594)
- neuropeptide head activator (agonist; pEC50 8.0-8.5; human; PMID 16443751)

Target: GPR37
Family: Class A Orphans with emerging pharmacology
Genes: human GPR37; mouse Gpr37; rat Gpr37